Left side:
- a neolactoside nLc6Cer [β-D-Gal-(1→4)-β-D-GlcNAc-(1→3)-β-D-Gal-(1→4)-β-D-GlcNAc-(1→3)-β-D-Gal-(1→4)-β-D-Glc-Cer]: CHEBI:90357; formula C44H73N3O33R2, charge 0; SMILES *C(=O)N[C@@H](CO[C@@H]1O[C@H](CO)[C@@H](O[C@@H]2O[C@H](CO)[C@H](O)[C@H](O[C@@H]3O[C@H](CO)[C@@H](O[C@@H]4O[C@H](CO)[C@H](O)[C@H](O[C@@H]5O[C@H](CO)[C@@H](O[C@@H]6O[C@H](CO)[C@H](O)[C@H](O)[C@H]6O)[C@H](O)[C@H]5NC(C)=O)[C@H]4O)[C@H](O)[C@H]3NC(C)=O)[C@H]2O)[C@H](O)[C@H]1O)[C@@H](*)O
- CMP-N-acetyl-beta-neuraminate [CMP-N-acetyl-β-neuraminate(2−)]: CHEBI:57812; formula C20H29N4O16P, charge -2; SMILES CC(=O)N[C@H]1[C@H]([C@H](O)[C@H](O)CO)O[C@](OP(=O)([O-])OC[C@H]2O[C@@H](n3ccc(N)nc3=O)[C@H](O)[C@@H]2O)(C(=O)[O-])C[C@@H]1O
Right side:
- a neolactoside VI(3)-alpha-NeuNAc-nLc6Cer [α-N-Neu5Ac-(2→3)-β-D-Gal-(1→4)-β-D-GlcNAc-(1→3)-β-D-Gal-(1→4)-β-D-GlcNAc-(1→3)-β-D-Gal-(1→4)-β-D-Glc-(1↔1')-Cer(1−)]: CHEBI:90339; formula C55H89N4O41R2, charge -1; SMILES *C(=O)N[C@@H](CO[C@@H]1O[C@H](CO)[C@@H](O[C@@H]2O[C@H](CO)[C@H](O)[C@H](O[C@@H]3O[C@H](CO)[C@@H](O[C@@H]4O[C@H](CO)[C@H](O)[C@H](O[C@@H]5O[C@H](CO)[C@@H](O[C@@H]6O[C@H](CO)[C@H](O)[C@H](O[C@]7(C(=O)[O-])C[C@H](O)[C@@H](NC(C)=O)[C@H]([C@H](O)[C@H](O)CO)O7)[C@H]6O)[C@H](O)[C@H]5NC(C)=O)[C@H]4O)[C@H](O)[C@H]3NC(C)=O)[C@H]2O)[C@H](O)[C@H]1O)[C@@H](*)O
- CMP [cytidine 5'-monophosphate(2−)]: CHEBI:60377; formula C9H12N3O8P, charge -2; SMILES Nc1ccn([C@@H]2O[C@H](COP(=O)([O-])[O-])[C@@H](O)[C@H]2O)c(=O)n1
- H(+) [hydron]: CHEBI:15378; formula H, charge 1; SMILES [H+]
Reaction SMILES (left to right): *C(=O)N[C@@H](CO[C@@H]1O[C@H](CO)[C@@H](O[C@@H]2O[C@H](CO)[C@H](O)[C@H](O[C@@H]3O[C@H](CO)[C@@H](O[C@@H]4O[C@H](CO)[C@H](O)[C@H](O[C@@H]5O[C@H](CO)[C@@H](O[C@@H]6O[C@H](CO)[C@H](O)[C@H](O)[C@H]6O)[C@H](O)[C@H]5NC(C)=O)[C@H]4O)[C@H](O)[C@H]3NC(C)=O)[C@H]2O)[C@H](O)[C@H]1O)[C@@H](*)O.[H][C@@]1([C@H](O)[C@H](O)CO)O[C@](OP(=O)([O-])OC[C@H]2O[C@@H](N3C=CC(N)=NC3=O)[C@H](O)[C@@H]2O)(C(=O)[O-])C[C@H](O)[C@H]1NC(C)=O>>*C(=O)N[C@@H](CO[C@@H]1O[C@H](CO)[C@@H](O[C@@H]2O[C@H](CO)[C@H](O)[C@H](O[C@@H]3O[C@H](CO)[C@@H](O[C@@H]4O[C@H](CO)[C@H](O)[C@H](O[C@@H]5O[C@H](CO)[C@@H](O[C@@H]6O[C@H](CO)[C@H](O)[C@H](O[C@]7(C(=O)[O-])C[C@H](O)[C@@H](NC(C)=O)[C@]([H])([C@H](O)[C@H](O)CO)O7)[C@H]6O)[C@H](O)[C@H]5NC(C)=O)[C@H]4O)[C@H](O)[C@H]3NC(C)=O)[C@H]2O)[C@H](O)[C@H]1O)[C@@H](*)O.NC1=NC(=O)N([C@@H]2O[C@H](COP(=O)([O-])[O-])[C@@H](O)[C@H]2O)C=C1.[H+]
Status: approved, chemically balanced.

Literature: PMID:10206952

These participants make up RHEA:80755: a neolactoside nLc6Cer + CMP-N-acetyl-beta-neuraminate = a neolactoside VI(3)-alpha-NeuNAc-nLc6Cer + CMP + H(+)
Gene Ontology function: GO:0008118 N-acetyllactosaminide alpha-2,3-sialyltransferase activity
Specific form of: a beta-D-galactosyl-(1->4)-N-acetyl-beta-D-glucosaminyl derivative + CMP-N-acetyl-beta-neuraminate = an N-acetyl-alpha-neuraminyl-(2->3)-beta-D-galactosyl-(1->4)-N-acetyl-beta-D-glucosaminyl derivative + CMP + H(+) (RHEA:52316)
General form of 1 reaction(s):
- a neolactoside nLc6Cer(d18:1(4E)) + CMP-N-acetyl-beta-neuraminate = a neolactoside VI(3)-alpha-NeuNAc-nLc6Cer(d18:1(4E)) + CMP + H(+) (RHEA:80751)
